Ortholog: L-phenylalanine/L-methionine N-acetyltransferase
KEGG ortholog K03825
Symbol: aaaT
EC: 2.3.1.53, 2.3.1.-

## Reactions catalysed
* Acetyl-CoA + L-Phenylalanine <=> CoA + N-Acetyl-L-phenylalanine (R00693)

## Pathways
* Phenylalanine metabolism (map00360)
* Metabolic pathways (map01100)

## Functional classification
* Enzymes > 2. Transferases > 2.3  Acyltransferases > 2.3.1  Transferring groups other than aminoacyl groups > 2.3.1.53  phenylalanine N-acetyltransferase

## Genes in model organisms
* Escherichia coli K-12 MG1655: yhhY
* Pseudomonas aeruginosa PAO1: PA1377

## Cross-references
* COG: COG0454
* GO: 0050176

## References
* Sevin DC et al. Nontargeted in vitro metabolomics for high-throughput identification of novel enzymes in Escherichia coli. Nat Methods 14:187-194 (2017) PMID:27941785
